Relations of Homo sapiens LARP6 in PhosphoSitePlus, through Pathway Commons

LARP6 has its phosphorylation controlled by AKT1 [PMID 16674116, 19413330, 19651622, 20071362, 20363803, 21712546 and 10 more]; MTOR [PMID 19664994, 21659604, 21712546, 21983960, 22424773, 22617229 and 4 more].